References for The Adipogenin (Adig) Family (TC 9.B.434)
========================================================

Alvarez-Guaita, A., S. Patel, K. Lim, A. Haider, L. Dong, O.J. Conway, M.K.L. Ma, D. Chiarugi, V. Saudek, S. O''Rahilly, and D.B. Savage. (2021). Phenotypic characterization of Adig null mice suggests roles for adipogenin in the regulation of fat mass accrual and leptin secretion. Cell Rep 34: 108810.
Hong, Y.H., D. Hishikawa, H. Miyahara, H. Tsuzuki, Y. Nishimura, C. Gotoh, K.C. Choi, Y. Hokari, Y. Takagi, H.G. Lee, K.K. Cho, S.G. Roh, and S. Sasaki. (2005). Up-regulation of adipogenin, an adipocyte plasma transmembrane protein, during adipogenesis. Mol. Cell Biochem 276: 133-141.
Liu, Y., B. Jiang, C. Fu, and R. Hao. (2017). Cloning and characterization of adipogenin and its overexpression enhances fat accumulation of bovine myosatellite cells. Gene 601: 27-35.
Ren, G., P. Eskandari, S. Wang, and C.M. Smas. (2016). Expression, regulation and functional assessment of the 80 amino acid Small Adipocyte Factor 1 (Smaf1) protein in adipocytes. Arch Biochem Biophys 590: 27-36.
Zhao, N., S. Ming, L. Sun, B. Wang, H. Li, X. Zhang, and X. Zhao. (2021). Identification and Characterization of Microneme Protein (EtMIC8). Microbiol Spectr 9: e0022821.